Pathway: pyridoxine 5'-phosphate biosynthesis
Organism: Vibrio parahaemolyticus serotype O3:K6 (strain RIMD 2210633)

Class: Cofactor biosynthesis

Sub-pathway: pyridoxine 5'-phosphate from D-erythrose 4-phosphate
Step 1 of 5: D-erythrose-4-phosphate dehydrogenase, gene epd (VP2601), UniProt Q87LL0, EC 1.2.1.72
  D-erythrose 4-phosphate + NAD(+) + H2O = 4-phospho-D-erythronate + NADH + 2 H(+) [RHEA:12056]
  Location: Cytoplasm
  Evidence for the pathway: by sequence model
Step 2 of 5: Erythronate-4-phosphate dehydrogenase, gene pdxB (VP2193), UniProt Q87MN8, EC 1.1.1.290
  4-phospho-D-erythronate + NAD(+) = (R)-3-hydroxy-2-oxo-4-phosphooxybutanoate + NADH + H(+) [RHEA:18829]
  Location: Cytoplasm
  Evidence for the pathway: by sequence model
Step 3 of 5: Phosphoserine aminotransferase, gene serC (VP1247), UniProt Q87QA3, EC 2.6.1.52
  O-phospho-L-serine + 2-oxoglutarate = 3-phosphooxypyruvate + L-glutamate [RHEA:14329]
  4-(phosphooxy)-L-threonine + 2-oxoglutarate = (R)-3-hydroxy-2-oxo-4-phosphooxybutanoate + L-glutamate [RHEA:16573]
  Cofactors: pyridoxal 5'-phosphate
  Location: Cytoplasm
  Function: Catalyzes the reversible conversion of 3-phosphohydroxypyruvate to phosphoserine and of 3-hydroxy-2-oxo-4-phosphonooxybutanoate to phosphohydroxythreonine.
  Evidence for the pathway: by sequence model
Step 4 of 5: 4-hydroxythreonine-4-phosphate dehydrogenase, gene pdxA (VP0337), UniProt Q87ST5, EC 1.1.1.262
  4-(phosphooxy)-L-threonine + NAD(+) = 3-amino-2-oxopropyl phosphate + CO2 + NADH [RHEA:32275]
  Cofactors: Zn(2+), Mg(2+), Co(2+)
  Location: Cytoplasm
  Evidence for the pathway: by sequence model
Step 5 of 5: Pyridoxine 5'-phosphate synthase, gene pdxJ (VP2569), UniProt Q87LP2, EC 2.6.99.2
  3-amino-2-oxopropyl phosphate + 1-deoxy-D-xylulose 5-phosphate = pyridoxine 5'-phosphate + phosphate + 2 H2O + H(+) [RHEA:15265]
  Location: Cytoplasm
  Function: Catalyzes the complicated ring closure reaction between the two acyclic compounds 1-deoxy-D-xylulose-5-phosphate (DXP) and 3-amino-2-oxopropyl phosphate (1-amino-acetone-3-phosphate or AAP) to form pyridoxine 5'-phosphate (PNP) and inorganic phosphate.
  Evidence for the pathway: by sequence model
